Complex: Neuronal nicotinic acetylcholine receptor complex, alpha3-alpha5-beta2
Organism: Mus musculus
Complex Portal accession: CPX-188
Also called: neuronal nicotinic acetylcholine-gated receptor-channel complex; neuronal nicotinic acetylcholine-gated ion channel complex; neuronal nicotinic acetylcholine-gated cation channel complex; neuronal nicotinic cholinergic receptor complex; neuronal acetylcholine receptor; alpha3-alpha5-beta2; neuronal nicotinic acetylcholine-gated receptor complex; ionotropic acetylcholine receptor complex
Assembly: Heteropentamer

A ligand-gated ion channel receptor complex that is sensitive to endogenous achetylcholine and exogenous nicotinic agents. Ligand binding causes a conformational change of the receptor resulting in the formation of a pore that is permeable to Na+ and/or Ca2+ (inward) and K+ (outward) thereby depolarising the neuron. Mediates fast, short-lived, predominantly post-synaptic (PMID:8461135) synaptic transmission of neurotransmitters. alpha5 subunit increases burst duration and rate of desensitization compared to alpha3-beta2 variant. Upregulated by pro-inflammatory cytokines, like TNF-alpha.

Properties: Pentamer with probable stoichiometry of 2x alpha3-2x beta2-1x alpha5. The alpha subunit always supplies the ‘plus’-side of the ligand binding interface and determines ligand affinity whilst any subunit can supply the ‘minus’-binding side which determines ligand selectivity. At least two ligand binding sides are present. The alpha5 subunit can only occupy the 5th position and does not contribute to the ligand binding interfaces. Each subunit has four transmembrane domains and the transmembrane domains 2 line the channel influencing channel conductance and ion selectivity. Signal sequences guide cotranslational assembly in the ER membrane. Palmitoylation of cysteine residues during assembly influence cell-specific expression on the plasma membrane. N-linked, NH2-terminal glycosylation is required for insertion into the plasma membrane. Phosphorylation of the cytoplasmic loop regulates assembly, expression and function. MW ~290 kD for pentamer.

Gene Ontology: acetylcholine binding (GO:0042166); acetylcholine-gated cation channel activity (GO:0022848); membrane depolarization (GO:0051899); nicotinic acetylcholine-gated receptor-channel complex (GO:0005892)

Components:
- Chrna5 processed chain (Neuronal acetylcholine receptor subunit alpha-5, UniProt Q2MKA5-PRO_0000304938)
- Chrna3 processed chain (Neuronal acetylcholine receptor subunit alpha-3, UniProt Q8R4G9-PRO_0000000347)
- Chrnb2 processed chain (Neuronal acetylcholine receptor subunit beta-2, UniProt Q9ERK7-PRO_0000000380)

Ligands: acetylcholine (CHEBI:15355); nicotine (CHEBI:18723)
Evidence: biological system reconstruction evidence based on orthology evidence used in manual assertion (ECO:0005544)
References: PMID 19126755, PMID 10353988, PMID 19481063, PMID 8663494, PMID 11044728, PMID 25460185